Organism: Homo sapiens
Type: enzyme
EC: 2.1.1.35, 2.1.1.-
General function: Involved in RNA methyltransferase activity
Specific function: Probable S-adenosyl-L-methionine-dependent methyltransferase that catalyzes the formation of 5-methyl-uridine at position 54 (m5U54) in all tRNA. May also have a role in tRNA stabilization or maturation (By similarity).
Domains: tRNA_U5-meth_tr (PF05958)

## Reactions
S-Adenosylmethionine + uridine(54) in tRNA = S-Adenosylhomocysteine + 5-methyluridine(54) in tRNA (experimental data)

## Associated metabolites
Ribothymidine; S-Adenosylmethionine; S-Adenosylhomocysteine

## Gene Ontology
Cellular component: mitochondrion
Function: methyltransferase activity; transferase activity, transferring one-carbon groups; rna methyltransferase activity; catalytic activity; transferase activity
Molecular function: S-adenosylmethionine-dependent tRNA (m5U54) methyltransferase activity
Process: rna processing; metabolic process; rna metabolic process; cellular macromolecule metabolic process; macromolecule metabolic process

## References
PMID 14702039, PMID 15489334, PMID 15772651, PMID 17974005

Protein: tRNA (uracil(54)-C(5))-methyltransferase homolog (gene TRMT2B, UniProt Q96GJ1, HMDBP10703, locus Xq22.1); also called TRM2 homolog